Pathway: dopamine biosynthesis
Organism: Oncorhynchus mykiss (Rainbow trout) (Salmo gairdneri)

Class: Catecholamine biosynthesis

Sub-pathway: dopamine from L-tyrosine
Step 1 of 2: Tyrosine 3-monooxygenase, gene th, UniProt A0A060X6Z0, EC 1.14.16.2
  (6R)-L-erythro-5,6,7,8-tetrahydrobiopterin + L-tyrosine + O2 = (4aS,6R)-4a-hydroxy-L-erythro-5,6,7,8-tetrahydrobiopterin + L-dopa [RHEA:18201] PMID:9721717
  Cofactors: Fe(2+)
  Regulation: Phosphorylation leads to an increase in the catalytic activity.
  Location: Cytoplasm, perinuclear region. Cell projection, axon
  Function: Plays an important role in the physiology of adrenergic neurons.
  Evidence for the pathway: by similarity
